Reaction: 2-hydroxy-5-carboxymuconate-6-semialdehyde + NH4(+) = (2Z,4E)-5-amino-2-formylhexa-2,4-dienedioate + H(+) + H2O
Mass and charge balanced.
Compounds:
- 2-hydroxy-5-carboxymuconate-6-semialdehyde (MNXM1369704; seedM:cpd23103), C7H4O6, charge -2, SMILES O=CC(C=CC(=O)C(=O)[O-])C(=O)[O-]
- NH4(+) (MNXM729302; chebi:28938), H4N, charge 1, SMILES [H][N+]([H])([H])[H]
- (2Z,4E)-5-amino-2-formylhexa-2,4-dienedioate (MNXM171841; metacycM:CPD-14131), C7H5NO5, charge -2, SMILES N/C(=C/C=C(/C=O)C(=O)[O-])C(=O)[O-]
- H(+) (MNXM1; mnx:PROTON), H, charge 1, SMILES [H+]
- H2O (WATER; mnx:WATER), H2O, charge 0, SMILES [H]O[H]

The same reaction in each source database:
- ModelSEED: H2O + 2-amino-5-carboxymuconate-6-semialdehyde = NH3 + 2-hydroxy-5-carboxymuconate-6-semialdehyde

Names: 2-amino-5-carboxymuconate 6-semialdehyde deaminase; RXN-13135.c
EC numbers: 3.5.99.-
Source identifiers: ModelSEED rxn23409
MetaNetX MNXR176599
